Calcium lactate Drug Metabolism (SMP0130577)

Organism: Homo sapiens
Category: Metabolic

Description:
Calcium lactate is a drug that is not metabolized by the human body as determined by current research and biotransformer analysis. Calcium lactate passes through the liver and is then excreted from the body mainly through the kidney.

Proteins:
Solute carrier organic anion transporter family member 1B1 (SLCO1B1, Q9Y6L6)

Compounds and other labels in the diagram:
Calcium; Liver

References:
PMID 29126136, PMID 10358072, PMID 10601278, PMID 10644574